Organism: Mus musculus
Source: CORUM 5.0

Subunits:
- Il15
- Il15ra
- Il2rb
- Il2rg

Complex: Il-15 receptor-IL-15 complex, high affinity